Eda2r
Organism: Mus musculus
Protein name: Tumor necrosis factor receptor superfamily member 27

Ligands in cell-cell communication lists:
- Eda (Ectodysplasin-A): listed by Baccin 2020, Cain 2020, CellChatDB v2, CellTalkDB, ConnectomeDB2025, NicheNet v1, OmniPath ligrecextra, Skelly 2018; EDA signalling; secreted signaling; KEGG: mmu04060; inferred from the human pair; stimulation; both ligand; curators' verdict: not expressed; PMID 16423472, 11039935, 12270937, 10484778, 12084975
- Icam1 (Intercellular adhesion molecule 1): listed by NicheNet v1; predicted